Spermidine + Citrate + ATP <=> N-Citryl-spermidine + AMP + Diphosphate
KEGG reaction R12596

Equation
Spermidine + Citrate + ATP <=> N-Citryl-spermidine + AMP + Diphosphate

Compounds
  ATP (C00002, C10H16N5O13P3)
  Diphosphate (C00013, H4P2O7)
  AMP (C00020, C10H14N5O7P)
  Citrate (C00158, C6H8O7)
  Spermidine (C00315, C7H19N3)
  N-Citryl-spermidine (C20885, C13H25N3O6)

Pathways
  Biosynthesis of siderophore group nonribosomal peptides (map01053)

Enzymes
  (EC 6.3.2.-)

Orthologs
  spermidine-citrate ligase (asbA, K24108)

Cross-references
  RHEA: 63811

References
  Oves-Costales D et al. Enzymatic logic of anthrax stealth siderophore biosynthesis: AsbA catalyzes ATP-dependent condensation of citric acid and spermidine. J Am Chem Soc 129:8416-7 (2007) PMID:17579415
  Oves-Costales D et al. Petrobactin biosynthesis: AsbB catalyzes condensation of spermidine with N8-citryl-spermidine and its N1-(3,4-dihydroxybenzoyl) derivative. Chem Commun (Camb) 4034-6 (2008) PMID:18758617
